CellML model: Development and validation of a 3-D model to predict knee joint loading during dynamic movement

Publication: PMID 14986412

This CellML runs in OpenCell (note that it cannot be run in COR due to "circular arguments" or "DAEs"). The units have been checked and they are consistent.
ABSTRACT: The purpose of this study was to develop a subject-specific 3-D model of the lower extremity to predict neuromuscular control effects on 3-D knee joint loading during movements that can potentially cause injury to the anterior cruciate ligament (ACL) in the knee. The simulation consisted of a forward dynamic 3-D musculoskeletal model of the lower extremity, scaled to represent a specific subject. Inputs of the model were the initial position and velocity of the skeletal elements, and the muscle stimulation patterns. Outputs of the model were movement and ground reaction forces, as well as resultant 3-D forces and moments acting across the knee joint. An optimization method was established to find muscle stimulation patterns that best reproduced the subject's movement and ground reaction forces during a sidestepping task. The optimized model produced movements and forces that were generally within one standard deviation of the measured subject data. Resultant knee joint loading variables extracted from the optimized model were comparable to those reported in the literature. The ability of the model to successfully predict the subject's response to altered initial conditions was quantified and found acceptable for use of the model to investigate the effect of altered neuromuscular control on knee joint loading during sidestepping. Monte Carlo simulations (N = 100,000) using randomly perturbed initial kinematic conditions, based on the subject's variability, resulted in peak anterior force, valgus torque and internal torque values of 378 N, 94 Nm and 71 Nm, respectively, large enough to cause ACL rupture. We conclude that the procedures described in this paper were successful in creating valid simulations of normal movement, and in simulating injuries that are caused by perturbed neuromuscular control.
The complete original paper reference is cited below:
Development and validation of a 3-D model to predict knee joint loading during dynamic movement, S.G. McLean, A. Su and A.J. van den Bogert, 2003,Journal of Biomechanical Engineering, 125, 6, 864-874. PubMed ID: 14986412

Component F_CE
  F_CE = f_L_CE * g_V_CE * a
Component f_L_CE
  values: F_min = 10 newton, W = 0.63
  f_L_CE = {F_min if f_L_CE <= 10; otherwise F_max * (1 - (L_CE - L_CE_opt)^2 / (W^2 * L_CE_opt^2))}
Component g_V_CE
  values: V_max = 0.93 metre per second, A = 0.25, g_max = 1.5, gamma = 5.67
  g_V_CE = {(lambda_a * V_max + V_CE) / (lambda_a * V_max - V_CE / A) if V_CE <= 0; (g_max * V_CE + d1) / (V_CE + d1) if 0 < V_CE and V_CE <= gamma * d1; d3 + d2 * V_CE if V_CE > gamma * d1}
Component d1
  values: V_max = 0.93 metre per second, A = 0.25, g_max = 1.5, S = 2 metre per second
  d1 = V_max * A * (g_max - 1) / (S * (A + 1))
Component d2
  values: S = 2 metre per second, A = 0.25, V_max = 0.93 metre per second, gamma = 5.67
  d2 = S * (A + 1) / (V_max * A * (gamma + 1)^2)
Component d3
  values: g_max = 1.5, gamma = 5.67
  d3 = (g_max - 1) * gamma^2 / (gamma + 1)^2 + 1
Component F_SEE
  values: k_SEE = 1e+06 newton per metre2, L_slack = 0.025 metre
  F_SEE = {0 if L_SEE <= L_slack; otherwise k_SEE * (L_SEE - L_slack)^2}
Component F_PEE
  values: L_slack = 0.025 metre
  F_PEE = {0 if L_CE <= L_slack; otherwise k_PEE * (L_CE - L_slack)^2}
Component k_PEE
  values: W = 0.63, L_CE_opt = 0.01 metre
  k_PEE = F_max / (W * L_CE_opt)^2
Component L_CE
  values: L_CE = 0.02 metre
  d(L_CE)/dtime = 1 / g_V_CE * (F_SEE * (L_m - L_CE) - F_PEE * L_CE) / (a * f_L_CE)
Component F_m
  F_m = 1 * F_SEE * (L_m - L_CE)
Component user_defined_constants
  values: a = 0.8, F_max = 7000 newton, L_CE_opt = 0.093 metre, L_m = 0.038 metre
Component lambda_a
  lambda_a = 1 * (1 - exp((-3.82) * a) + a * exp(-3.82))
Component V_CE
  values: V_CE = 0.001
  d(V_CE)/dtime = 1 * L_CE
Component L_SEE
  L_SEE = L_m - L_CE